Reaction: nitrite:(acceptor) oxidoreductase
KEGG reaction R02165

[Equation]
Ubiquinol + Nitrate <=> Ubiquinone + Nitrite + H2O

[Compounds]
* H2O (C00001, H2O)
* Nitrite (C00088, HNO2)
* Nitrate (C00244, HNO3)
* Ubiquinol (C00390, C14H20O4(C5H8)n)
* Ubiquinone (C00399, C14H18O4(C5H8)n)

[Substrate-product pairs]
* Ubiquinol / Ubiquinone (RC00061)
* Nitrite / Nitrate (RC02812)

[Enzymes]
* (EC 1.7.99.-)

[Comment]
* respiratory nitrate reductase

[Cross-references]
* RHEA: 29122
